Reactions of EC class 4.2.99 outside named pathways (BKMS-react)

1. carboxymethyloxysuccinate = fumarate + glycolate
   enzyme: carboxymethyloxysuccinate lyase (EC 4.2.99.12)
   note: natural substrates
   ids: KEGG R01336; MetaCyc CARBOXYMETHYLOXYSUCCINATE-LYASE-RXN; BRENDA BR3418
2. 6-tuliposide A = tulipalin A + D-glucose
   enzyme: tuliposide A-converting enzyme (EC 4.2.99.22)
   note: natural substrates
   ids: MetaCyc RXN-14343; BRENDA BR50554
3. 6-tuliposide B = tulipalin B + D-glucose
   enzyme: tuliposide B-converting enzyme (EC 4.2.99.23)
   note: natural substrates
   ids: MetaCyc RXN-16963; BRENDA BR51627
4. DNA containing an apurinic/apyrimidinic site = DNA with 3'-terminal unsaturated sugar + 5'-phospho-[DNA] + H+
   enzyme: DNA-(apurinic or apyrimidinic site) lyase (EC 4.2.99.18)
   note: natural substrates, generic, nucleotide, protein
   ids: MetaCyc 4.2.99.18-RXN
5. L-alanyl-[tRNAPro] + H2O = tRNAPro + L-alanine + H+
   enzyme:  (EC 4.2.99.M2)
   note: natural substrates, nucleotide
   ids: MetaCyc RXN-21072
6. L-cysteinyl-[tRNAPro] + H2O = tRNAPro + L-cysteine + H+
   enzyme:  (EC 4.2.99.M2)
   note: natural substrates, nucleotide
   ids: MetaCyc RXN-21077
7. tuliposide F = (3R)-3-hydroxy-2-methylidenecyclopentan-1-one + 1-tuliposide A
   enzyme: tuliposide A-converting enzyme (EC 4.2.99.22); tuliposide B-converting enzyme (EC 4.2.99.23)
   note: natural substrates
   ids: BRENDA BS444416
8. DNA = fragments of DNA
   enzyme: DNA-(apurinic or apyrimidinic site) lyase (EC 4.2.99.18)
   note: natural substrates, generic, nucleotide, protein
   ids: BRENDA BS363438
9. AP DNA = fragments of DNA
   enzyme: DNA-(apurinic or apyrimidinic site) lyase (EC 4.2.99.18)
   note: natural substrates, generic, nucleotide, protein
   ids: BRENDA BS398729
10. DNA containing apurinic/apyrimidinic sites = fragments of DNA
   enzyme: DNA-(apurinic or apyrimidinic site) lyase (EC 4.2.99.18)
   note: natural substrates, generic, nucleotide, protein
   ids: BRENDA BS380596
11. 1,6-tuliposide D = tulipalin A + 1-tuliposide A
   enzyme: tuliposide A-converting enzyme (EC 4.2.99.22); tuliposide B-converting enzyme (EC 4.2.99.23)
   note: natural substrates
   ids: BRENDA BS444127
12. DNA containing apurinic/apyrimidinic site = DNA fragments
   enzyme: DNA-(apurinic or apyrimidinic site) lyase (EC 4.2.99.18)
   note: natural substrates, generic, nucleotide, protein
   ids: BRENDA BS398865
13. DNA with an abasic site = DNA with 5'-phosphate terminus + DNA with 3'-alpha,beta-unsaturated aldehyde
   enzyme: DNA-(apurinic or apyrimidinic site) lyase (EC 4.2.99.18)
   note: natural substrates, generic, nucleotide
   ids: BRENDA BS424791